Enzyme: ornithine racemase
EC 5.1.1.12
Class: Isomerases > Racemases and epimerases > Acting on amino acids and derivatives
Systematic name: ornithine racemase

Reaction:
L-ornithine = D-ornithine

Reactions in KEGG:
L-Ornithine <=> D-Ornithine (R00672)

Substrates:
L-ornithine

Products:
D-ornithine

Pathways:
D-Amino acid metabolism (map00470)
Biosynthesis of various other secondary metabolites (map00997)
Metabolic pathways (map01100)
Biosynthesis of secondary metabolites (map01110)

Orthologs:
ornithine racemase (orr, K21898)

History:
EC 5.1.1.12 created 1972 as EC 5.4.3.1, transferred 1976 to EC 5.1.1.12

References:
Chen HP et al. Purification and properties of ornithine racemase from Clostridium sticklandii. J Bacteriol 182:2052-4 (2000) PMID:10715017
